Organism: Homo sapiens
Source: PhosphoSitePlus regulatory sites

Modified sites with a known effect (6):
- S330 phosphorylation: ILKAFGNsTEKLDEE | domain UCH | function: enzymatic activity, induced | PMID 26323689
- S386 phosphorylation: HESFLDLsLPVLDDQ | domain UCH | function: enzymatic activity, induced | PMID 26323689
- S415 phosphorylation: VEDEDQDsEEEKDND | domain UCH | function: protein degradation | PMID 28380042
- S486 phosphorylation: SEYEAEMsLQGEVNI | domain UCH | function: enzymatic activity, induced | PMID 26323689
- S552 phosphorylation: DLEVLTSsPTRNLNG | domain UCH | function: protein degradation; molecular association, regulation; intracellular localization | process: cell cycle regulation | protein binding: PLK1 (induced); Exportin-1 (disrupted) | PMID 24013421; 26323689; 28380042
- T554 phosphorylation: EVLTSSPtRNLNGAY | domain UCH | function: protein degradation | PMID 28380042

Protein: USP16 (ubiquitin specific peptidase 16)
Protein type: DEUBIQUITINASE; EC 3.4.19.12; Protease; Ubiquitin conjugating system; Ubiquitin-specific protease
UniProt: Q9Y5T5
